Relations of Homo sapiens TUNAR in Comparative Toxicogenomics Database, through Pathway Commons

TUNAR is affected by N-methyl-4-phenylpyridinium [PMID 24810058]; all-trans-retinoic acid [PMID 23724009]; bisphenol A [PMID 31601247]; cadmium atom [PMID 37325564]; carbamazepine [PMID 25979313]; fulvestrant [PMID 31601247]; phenylmercury acetate [PMID 26272509].